# mmu-miR-713

Organism: Mus musculus
Source: miRTarBase
Content: experimentally tested microRNA to target interactions; genes are those of the organism named

Weak evidence from HITS-CLIP, PMID 21258322 (14):
T2, Sod2, Slc1a7, Cd300a, Mllt11, Neu3, Tmem69, Tyr, Brip1, Lrp4, Xpo7, Rbm41, Matcap1, Vav1

Weak evidence from HITS-CLIP, PMID 23142080 (1):
- Tspyl5 (testis-specific protein, Y-encoded-like 5)

Weak evidence from HITS-CLIP, PMID 23597149 (3):
- Trpm3 (transient receptor potential cation channel, subfamily M, member 3)
- Lifr (LIF receptor alpha)
- Alkbh5 (alkB homolog 5, RNA demethylase)

Weak evidence from HITS-CLIP, PMID 25083871 (1):
- Fam161b (family with sequence similarity 161, member B)

Weak evidence from HITS-CLIP, PMID 26203562 (1):
Tmem184c
